Equation: carnosine + H2O = beta-alanine + L-histidine
Participants:
- carnosine [carnosine zwitterion]: CHEBI:57485; formula C9H14N4O3, charge 0; SMILES [NH3+]CCC(=O)N[C@@H](Cc1c[nH]cn1)C(=O)[O-]
- H2O [water]: CHEBI:15377; formula H2O, charge 0; SMILES O
- beta-alanine [β-alanine zwitterion]: CHEBI:57966; formula C3H7NO2, charge 0; SMILES [NH3+]CCC(=O)[O-]
- L-histidine [L-histidine zwitterion]: CHEBI:57595; formula C6H9N3O2, charge 0; SMILES [NH3+][C@@H](Cc1c[nH]cn1)C(=O)[O-]
Reaction SMILES (left to right): [NH3+]CCC(=O)N[C@@H](CC1=CNC=N1)C(=O)[O-].[H]O[H]>>[NH3+]CCC(=O)[O-].[NH3+][C@@H](CC1=CNC=N1)C(=O)[O-]
Status: approved, chemically balanced.

Enzymes curated in Swiss-Prot (3 proteins, 3 organisms):
- Homo sapiens (Human): CNDP1 (Q96KN2; physiological direction left-to-right; experimental; PMID:12473676, PMID:1903095, PMID:24891507, PMID:7116644)
- Mus musculus (Mouse): Cndp1 (Q8BUG2; physiological direction left-to-right; experimental; PMID:24891507, PMID:31587987)
- Rattus norvegicus (Rat): Cndp1 (Q66HG3; physiological direction left-to-right; by similarity)

Literature: PMID:1903095, PMID:35761267, PMID:24566305, PMID:318374, PMID:7116644, PMID:12473676, PMID:27105448, PMID:17261377

Enzyme classification: EC 3.4.13.20, beta-Ala-His dipeptidase; EC 3.4.13.5, Xaa-methyl-His dipeptidase
Cross-references: MetaCyc 3.4.13.20-RXN; KEGG R01166
Rhea entry RHEA:59360.
